Candidate Homo sapiens genes, from OCR of the figure and alias matching: TUBB4A, B3GNT2, BRS3, GRPR, ICAM1, EEF1B2P2, BHLHE22, NEUROD1, TUBB4B, CRYGD, MMUT, PIK3CA, MCM2, MCM3, MCM4, MCM5, MCM6, MCM7, MCM8, MCM9, MCMDC2, NDUFB3, TNFAIP1

Caption: The catabolic pathway of BCAAs along with the extracted diagnostic biomarkers for insulin resistance and deficiency of B complex vitamins, zinc (Zn) and magnesium (Mg). BCAT: Branched-chain amino acid aminotransferase, BCKADC: Branched-chain ketoacid dehydrogenase complex, 3-MCC: 3-methylcrotonyl-CoA carboxylase, PCC: Propionyl-CoA carboxylase, MCM: Methylmalonyl-CoA mutase. Vitamins acting as coenzymes in the reactions are marked with yellow.
Paper: The snapshot of metabolic health in evaluating micronutrient status, the risk of infection and clinical outcome of COVID-19. Dimitris Tsoukalas, et al. Clin Nutr ESPEN. 2021 Aug;44:173-187. PMC8234252, F1
Pathway figure: Snapshot of metabolic health in evaluating micronutrient status, the risk of infection and clinical outcome of COVID-19
